A drug group

The drug group described above: Volasertib
KEGG drug group DG01417

Members:
D10182  Volasertib (USAN)
D10183  Volasertib trihydrochloride (USAN); Volasertib hydrochloride (JAN)
